CSBB-630.2.peg.1023 (SEED subsystem)

Functional roles, each with the reactions it catalyses.

Phosphopentomutase (EC 5.4.2.7)
  rxn00778: Ribose 1-phosphate <=> ribose-5-phosphate
  rxn01986: deoxyribose-1-phosphate <=> deoxyribose-5-phosphate

Class: Experimental Subsystems